DPC29 is a mitochondrial translation factor located in the matrix side of the mitochondrial inner membrane
GO-CAM causal activity model. Organism: Saccharomyces cerevisiae S288C.
Gene products: DPC29

Activities in causal order:
1. activity of DPC29 [genetic interaction, mutant phenotype: PMID 36620885]
   is causally upstream of or within step 2 (mitochondrial translation) [genetic interaction, mutant phenotype: PMID 36620885]

2. mitochondrial translation
   occurs in: matrix side of mitochondrial inner membrane [PMID 36620885]

3. activity of DPC29 [direct assay: PMID 36620885]
   occurs in: matrix side of mitochondrial inner membrane [PMID 36620885]